Manipulating the Wnt/Beta-catenin signaling pathway to promote anti-tumor immune infiltration into the TME to sensitize ovarian cancer to ICB therapy
Manipulating the Wnt/β-catenin signaling pathway to promote anti-tumor immune infiltration into the TME to sensitize ovarian cancer to ICB therapy. J.A. Wall, et al. Gynecol Oncol. ;160(1):285-294. PMC9107782, F6

Dual inhibition of PORCN and DKK1 inhibition in ovarian cancer. CGX-1321 inhibits Wnt/β-catenin signaling by impairing Wnt ligand biosynthesis, thus decreasing tumor progression and increasing Tc cell infiltration into the TME. DKN-01 inhibits DKK1 causing a reduction in MDSC infiltration and increasing Tc cell infiltration into the TME. (Tc) cytotoxic T cell; (MDSC) myeloid-derived suppressor cell; (DKK1) dickkopf-1; (PORCN) porcupine; (Fz) frizzled receptor; (LRP5/6) low-density lipoprotein receptor-related protein 5/6; (ER) endoplasmic reticulum.

Automatic matches of the figure's words to Homo sapiens gene names (unchecked): DKK1, LRP6, LRP5, AMN, APC, PORCN, CTNNB1
Automatic matches of the figure's words to Mus musculus gene names (unchecked): Dkk1, Lrp6, Lrp5, Amn, Apc, Porcn, Ctnnb1
